Fortimicin biosynthesis: steps and enzymes across species

Class: Antibiotic biosynthesis. Curated in 1 organisms.

Members:
- Fortimicin KH epimerase (EC 5.-.-.-), 1 protein
